Drug-induced formation of DNA interstrand crosslinks

Organism: Homo sapiens
Source: Reactome R-HSA-9750126

Parent pathway: Fanconi Anemia Pathway

This pathway describes how drugs commonly used in the treatment of cancer, psoriasis and severe atopic dermatitis produce DNA interstrand crosslinks that are repaired through the Fanconi anemia pathway. For review, please refer to Deans and West 2011, Fu et al. 2012, and Rycenga and Long 2018.
PMID: 22237395, 21701511, 29679802

Steps (the source gives no order):

1. Psoralens in combination with UV generate DNA interstrand crosslinks
Psoralens (fucocoumarins) are plant-derived chemicals that, in the presence of UV light, create DNA interstrand crosslinks (ICLs) along with other types of DNA lesions. PUVA is a combination therapy consisting of psoralens and UV light, used to treat skin conditions such as psoriasis and severe atopic dermatitis (eczema), as well as the cutaneous T-cell lymphoma (mycosis fungoides). The following psoralens have been widely used in the PUVA therapy:
8-methoxypsoralen (Cohen et al. 1981; Gruenert et al. 1985)
5-methoxypsoralen (Gruenert et al. 1985)
trimethylpsoralen (also known as trioxalen) (Carter et al. 1979).
The PUVA therapy increases the risk of different types of skin cancer, such as basal carcinoma, squamous cell carcinoma, and melanoma. For review, please refer to Deans and West 2011.
Inputs: psoralens + UV light + Double Strand DNA
Outputs: ICL-DNA
Location: nucleoplasm
Where:
  psoralens = any of 8-MOP, 5-MOP, Trioxsalen
  8-MOP = methoxsalen [PubChem Compound:4114]
  5-MOP = bergapten [PubChem Compound:2355]
  Trioxsalen = trioxsalen [PubChem Compound:5585]
  UV light = photon
PMID: 4053013, 21701511, 448184, 7207490

2. Anti-cancer drugs generate DNA interstrand crosslinks
Some of the earliest and still most widely used anti-cancer chemotherapeutics are drugs that induce DNA interstrand crosslinks (ICLs). In addition to inducing ICLs, these drugs also induce other types of DNA damage. ICL-inducing anti-cancer agents can be grouped into monofunctional alkylating agents (chloroethylating nitrosoureas), bifunctional alkylating agents (nitrogen mustards, aziridines and pyrrolobenzodiazepine dimers), platinums, and psoralens (furocoumarins). All ICL-inducing drugs are characterized by the presence of two chemical leaving groups that are lost in the formation of the ICL.
Chloroethylating nitrosoureas are monofunctional alkylating agents that induce DNA crosslinks in two steps: chloroethylation of a nucleophilic site on one strand, followed by displacement of chlorine by a nucleophilic site on the opposite strand, resulting in an ethyl bridge between the strands. Chloroethylating nitrosoureas include the following chemotherapeutic drugs:
carmustine (also known as BCNU) (Kohn 1977: study done on E. coli DNA)
fotemustine (Hayes et al. 1997)
lomustine (also known as CCNU) (Kohn 1977: study done on E. coli DNA)
nimustine (also known as ACNU) (Aida and Bodell 1987).
Nitrogen mustards are alkylating agents that include the following chemotherapeutic drugs:
chlorambucil (Hartley et al. 1999; Wang et al. 2003)
cyclophosphamide (Crook et al. 1986)
ifosfamide (Hartley et al. 1999)
mechlorethamine (Sunters et al. 1998)
melphalan (Parsons 1984)
uramustine (O'Connor and Kohn 1990: study done in mouse cells).
Aziridines are bifunctional alkylating agents that include the following chemotherapeutic drugs:
altretamine (Coley et al. 1995: trimelamol, the compound assayed in the study, contains three carbinolamine moieties, thus representing a bioactivated form of altretamine, also known as HMM)
mitomycin C (also known as MMC), an antitumor antibiotic potent at inducing ICLs (Dorr et al. 1985)
thioTEPA (Cohen et al. 1991: study done in mice).
Pyrrolobenzodiazepine (PBD) dimers are derivatives of naturally occurring anti-tumor antibiotics. While naturally occurring anti-tumor antibiotics anthramycin, DC-81, tomamycin and sibiromycin do not induce ICLs, joining two PBD molecules through their C8 positions via a linker creates potent bifunctional agents able to induce ICLs (Smellie et al. 1994). PBD dimers that have been clinically tested are:
SGD-1882, used to produce talirine (also known as SGD-1910), which can be conjugated with antibodies (Kung Sutherland et al. 2013: direct induction of ICLs by SGD-1882 has not been shown, but addition of SGD-1882 induces appearance of DNA damage response biomarkers consistent with ICL repair)
SG3199 (Hartley et al. 2018), used to produce tesirine (also known as SG3249), which contains a linker added onto SG3199, which enables its conjugation with antibodies (Tiberghien et al. 2016)
SG2000 (also known as SJG-136, Gregson et al. 2001)
Due to their potency, PBD dimers are finding their use in the clinic as antibody-drug conjugates, which allows targeted delivery of these drugs to cancer cells (reviewed in Hartley 2021).
Platinums are platinum (Pt)-containing compounds that include the following chemotherapeutic drugs:
carboplatin (Blommaert et al. 1995)
cisplatin (Plooy et al. 1985, Blommaert et al. 1995)
oxaliplatin (Woynarowski et al. 1998)
picoplatin (also known as AMD473) (Holford, Sharp et al. 1998; Holford, Raynaud et al. 1998)
satraplatin.(Mellish et al. 1995).
For review, please refer to Deans and West 2011, Fu et al. 2012, and Rycenga and Long 2018.
Inputs: Double Strand DNA + DNA crosslinking anti-cancer drugs
Outputs: ICL-DNA
Location: nucleoplasm
Where:
  DNA crosslinking anti-cancer drugs = any of nitrogen mustards, platinums, PBDs, chloroethylating nitrosoureas, aziridines
  nitrogen mustards = any of chlorambucil, cyclophosphamide, ifosfamide, mechlorethamine, melphalan, uramustine
  chlorambucil = chlorambucil [Guide to Pharmacology:7143]
  cyclophosphamide = cyclophosphamide [Guide to Pharmacology:7154]
  ifosfamide = ifosfamide [Guide to Pharmacology:7201]
  mechlorethamine = mechlorethamine [Guide to Pharmacology:7218]
  melphalan = melphalan [Guide to Pharmacology:7620]
  uramustine = uramustine [Guide to Pharmacology:7621]
  platinums = any of carboplatin, cisplatin, oxaliplatin, AMD473, satraplatin
  carboplatin = carboplatin [Guide to Pharmacology:7624]
  cisplatin = cisplatin [Guide to Pharmacology:5343]
  oxaliplatin = oxaliplatin [Guide to Pharmacology:7433]
  AMD473 = Platinum, amminedichloro(2-methylpyridine)-, (SP-4-3)- (SP-4-3)-Amminedichloro(2-methylpyridine)platinium [PubChem Compound:177358]
  satraplatin = satraplatin [PubChem Compound:6918220]
  PBDs = any of SG2000, tesirine, talirine
  SG2000 = SG2000 [PubChem Compound:393111]
  tesirine = SG3199 [PubChem Compound:90132565]
  talirine = SGD-1882 [PubChem Compound:45257190]
  chloroethylating nitrosoureas = any of BCNU, fotemustine, CCNU, ACNU
  BCNU = carmustine [Guide to Pharmacology:6800]
  fotemustine = fotemustine [PubChem Compound:104799]
  CCNU = lomustine [Guide to Pharmacology:7214]
  ACNU = nimustine [PubChem Compound:39214]
  aziridines = any of MMC, HMM, thioTEPA
  MMC = mitomycin C [Guide to Pharmacology:7089]
  HMM = altretamine [Guide to Pharmacology:7112]
  thioTEPA = thiotepa [Guide to Pharmacology:7622]
PMID: 29992976, 11262084, 1714342, 3469016, 9804612, 2265064, 6722805, 21701511, 29679802, 851960, 32543981, 9271495, 9474239, 3463409, 23770776, 10100700, 7763301, 12582240, 9837991, 7599137, 3926301, 27882195, 9472630, 22237395, 3928152, 7558420